Category: Co-activation;DNA Binding;DNA-Binding: sequence-specific;TF Binding: TF co-factor binding;TF Gene
Organism: Homo sapiens
Source: Lambert2018, tfcat annot

Members (2):
- EPAS1, KLF15